Organism: Homo sapiens

Regulation collected from pathway and interaction resources:
- Binding partners, no direction known: CDK2AP1 [HPRD, Lit-BM-17, SPIKE; PMID 14985111, 16189514]; WARS1 [HPRD, SPIKE; PMID 16169070]

Intercellular roles and location: intracellular

Target: CDK2AP2
Identifier: O75956
Protein name: Cyclin-dependent kinase 2-associated protein 2